Arrhythmogenic right ventricular cardiomyopathy
Organism: Homo sapiens. WikiPathways WP2118.
Classified as: arrhythmogenic right ventricular cardiomyopathy pathway; arrhythmogenic right ventricular cardiomyopathy; cardiac muscle cell

Arrhythmogenic right ventricular cardiomyopathy (ARVC) is an inherited heart disease that may result in arrhythmia, heart failure, and sudden death. Hallmark pathologies of ARVC include myocyte loss and fibrofatty replacement.

Proteins on this pathway have targeted assays available via the CPTAC Assay Portal

Interactions (the order is not curated; it follows the arrows of the diagram):
1. Calcium leads to hsa:10368 hsa:10369 hsa:27091 hsa:27092 hsa:55799 hsa:59283 hsa:59284 hsa:59285 hsa:775 hsa:776 hsa:778 hsa:779 hsa:781 hsa:782 hsa:783 hsa:784 hsa:785 hsa:786 hsa:9254 hsa:93589 (CACNB2, CACNA1C, CACNG6, CACNG8, CACNG4, CACNB4, CACNB1, CACNG7, CACNA2D1, CACNA1D, CACNG3, CACNG5, CACNG1, CACNA1F, CACNA2D3, CACNA1S, CACNA2D4, CACNG2, CACNA2D2, CACNB3) (dashed line; PCrel;18;4; activation; -->)
2. hsa:10368 hsa:10369 hsa:27091 hsa:27092 hsa:55799 hsa:59283 hsa:59284 hsa:59285 hsa:775 hsa:776 hsa:778 hsa:779 hsa:781 hsa:782 hsa:783 hsa:784 hsa:785 hsa:786 hsa:9254 hsa:93589 (CACNB2, CACNA1C, CACNG6, CACNG8, CACNG4, CACNB4, CACNB1, CACNG7, CACNA2D1, CACNA1D, CACNG3, CACNG5, CACNG1, CACNA1F, CACNA2D3, CACNA1S, CACNA2D4, CACNG2, CACNA2D2, CACNB3) leads to RYR2 (dashed line; PCrel;18;4; activation; -->)
3. RYR2 leads to Hyperactivation or hypersensitivity to calcium (dashed line)
4. Hyperactivation or hypersensitivity to calcium leads to Imbalance of calcium homeostasis (dashed line)
5. Imbalance of calcium homeostasis leads to Distribution of normal excitation-contraction coupling (dashed line)
6. Distribution of normal excitation-contraction coupling leads to Apoptosis and/or necrosis (dashed line)
7. Apoptosis and/or necrosis leads to Inflammation (dashed line)
8. Inflammation leads to Replacement of RV (later LV) myocardium by fibrofatty tissue (dashed line)
9. Replacement of RV (later LV) myocardium by fibrofatty tissue leads to Symptomatic arrhythmias (dashed line)
10. Symptomatic arrhythmias leads to RV (and LV) failure (dashed line)
11. DAG1 -- LAMA2
12. DAG1 -- DAG1 (PPrel;11;12; binding/association; ---)
13. DAG1 -- DMD
14. hsa:3688 hsa:3690 hsa:3691 hsa:3693 hsa:3694 hsa:3695 hsa:3696 (ITGB6, ITGB8, ITGB7, ITGB5, ITGB3, ITGB4, ITGB1) -- hsa:60 hsa:71 (ACTB, ACTG1)
15. Sodium leads to Sodium [sarcoplasmic reticulum]
16. Calcium [sarcoplasmic reticulum] leads to Calcium
17. Calcium leads to Calcium
18. Calcium [sarcoplasmic reticulum] leads to Calcium [sarcoplasmic reticulum]
19. CDH2 -- CDH2 (PPrel;55;56; binding/association; ---)
20. DSC2 leads to DSC2 (PPrel;23;24; missing interaction; -/-)
21. CTNNB1 leads to hsa:51176 hsa:6932 hsa:6934 hsa:83439 (LEF1, TCF7L1, TCF7L2, TCF7) (dashed line; PPrel;64;63; activation; -->)
22. DSG2 leads to DSG2 (PPrel;25;26; missing interaction; -/-)
23. DSC2 leads to DSG2 (PPrel;27;28; missing interaction; -/-)
24. DSP leads to hsa:51176 hsa:6932 hsa:6934 hsa:83439 (LEF1, TCF7L1, TCF7L2, TCF7) (dashed line; PPrel;40;63; activation; -->)
25. DSG2 leads to DSC2 + Cardiomyocyte detatchment (PPrel;29;30; missing interaction; -/-)
26. nucleus -- DES
27. Competition between plakoglobin and beta-catenin [nucleus] leads to Inhibition of Wnt/beta-catenin signaling [nucleus] (dashed line)
28. Inhibition of Wnt/beta-catenin signaling [nucleus] leads to Adipo-and fibrogenesis (dashed line)
29. Adipo-and fibrogenesis leads to Replacement of RV (later LV) myocardium by fibrofatty tissue (dashed line)
30. Cardiomyocyte detatchment leads to Apoptosis and/or necrosis (dashed line)
31. GJA1 -- GJA1 (PPrel;66;67; binding/association; ---)
32. Environmental factors, autonomic nervous system leads to Symptomatic arrhythmias (dashed line)
33. GJA1 -- GJA1 (PPrel;68;69; binding/association; ---)

Also drawn, without a connecting line: hsa:1495 hsa:1496 hsa:29119 (CTNNA3, CTNNA1, CTNNA2); hsa:22801 hsa:3655 hsa:3672 hsa:3673 hsa:3674 hsa:3675 hsa:3676 hsa:3678 hsa:3679 hsa:3680 hsa:3685 hsa:8515 hsa:8516 (ITGA9, ITGA6, ITGA3, ITGA2, ITGA1, ITGAV, ITGA7, ITGA2B, ITGA11, ITGA8, ITGA5, ITGA4, ITGA10); hsa:60 hsa:71 (ACTG1, ACTB); SLC8A1; SGCD; SGCG; SGCA; SGCB; ATP2A2 [sarcoplasmic reticulum]; JUP [sarcoplasmic reticulum]; JUP; PKP2; DES; DSP; EMD [nucleus]; LMNA [nucleus]

Genes and proteins (74): LEF1, JUP, ACTB, PKP2, CACNB2, ITGB6, ACTN2, ITGA9, CACNA1C, TCF7L1, CTNNA3, ITGA6, ITGA3, ITGB8, DSP, ATP2A2, CACNG6, ITGA2, ITGA1, ITGB7, ITGAV, ITGB5, ITGB3, ACTG1, SLC8A1, SGCB, ITGA7, SGCD, CTNNB1, CACNG8, ITGB4, ITGA2B, DSC2, CACNG4, DSG2, CACNB4, ITGA11, ACTN1, CDH2, CACNB1, CACNG7, ACTN4, ITGA8, RYR2, LMNA, CTNNA1, TCF7L2, SGCG, DAG1, CACNA2D1, CTNNA2, CACNA1D, TCF7, ITGA5, CACNG3, CACNG5, ITGA4, EMD, CACNG1, CACNA1F, CACNA2D3, CACNA1S, CACNA2D4, ACTN3, ITGB1, CACNG2, DES, LAMA2, ITGA10, CACNA2D2, SGCA, CACNB3, GJA1, DMD

Metabolites: Calcium (KEGG Compound C00076), Sodium (KEGG Compound C01330)

Linked pathways: ECM-receptor interaction; Cardiac muscle contraction; Wnt signaling pathway; Gap junction
Diagram labels: Extracellular Matrix (ECM); Dystroglycan complex; Sarcolemma; Cardiac myocyte; Sarcoglycan complex; Z Disk; M Disk; Sarcoplasmic reticulum (SR); Adherens junction; Intermediate filament; Desmome; Nuclear localization of plakoglobin; Nucleus; Gap junction
Notes on components:
- LEF1: Original kegg element: gene;63;hsa:51176 hsa:6932 hsa:6934 hsa:83439
- JUP: Original kegg element: gene;33;hsa:3728
- ACTB: Original kegg element: gene;53;hsa:60 hsa:71
- PKP2: Original kegg element: gene;35;hsa:5318
- CACNB2: Original kegg element: gene;3;hsa:10368 hsa:10369 hsa:27091 hsa:27092 hsa:55799 hsa:59283 hsa:59284 hsa:59285 hsa:775 hsa:776 hsa:778 hsa:779 hsa:781 hsa:782 hsa:783 hsa:784 hsa:785 hsa:786 hsa:9254 hsa:93589
- ITGB6: Original kegg element: gene;52;hsa:3688 hsa:3690 hsa:3691 hsa:3693 hsa:3694 hsa:3695 hsa:3696
- ACTN2: Original kegg element: gene;59;hsa:81 hsa:87 hsa:88 hsa:89
- JUP: Original kegg element: gene;31;hsa:3728
- ITGA9: Original kegg element: gene;51;hsa:22801 hsa:3655 hsa:3672 hsa:3673 hsa:3674 hsa:3675 hsa:3676 hsa:3678 hsa:3679 hsa:3680 hsa:3685 hsa:8515 hsa:8516
- CACNA1C: Original kegg element: gene;3;hsa:10368 hsa:10369 hsa:27091 hsa:27092 hsa:55799 hsa:59283 hsa:59284 hsa:59285 hsa:775 hsa:776 hsa:778 hsa:779 hsa:781 hsa:782 hsa:783 hsa:784 hsa:785 hsa:786 hsa:9254 hsa:93589
- TCF7L1: Original kegg element: gene;63;hsa:51176 hsa:6932 hsa:6934 hsa:83439
- CTNNA3: Original kegg element: gene;58;hsa:1495 hsa:1496 hsa:29119
- ITGA6: Original kegg element: gene;51;hsa:22801 hsa:3655 hsa:3672 hsa:3673 hsa:3674 hsa:3675 hsa:3676 hsa:3678 hsa:3679 hsa:3680 hsa:3685 hsa:8515 hsa:8516
- ITGA3: Original kegg element: gene;51;hsa:22801 hsa:3655 hsa:3672 hsa:3673 hsa:3674 hsa:3675 hsa:3676 hsa:3678 hsa:3679 hsa:3680 hsa:3685 hsa:8515 hsa:8516
- JUP: Original kegg element: gene;40;hsa:3728
- ITGB8: Original kegg element: gene;52;hsa:3688 hsa:3690 hsa:3691 hsa:3693 hsa:3694 hsa:3695 hsa:3696
- DSP: Original kegg element: gene;45;hsa:1832
- ATP2A2: Original kegg element: gene;5;hsa:488
- CACNG6: Original kegg element: gene;3;hsa:10368 hsa:10369 hsa:27091 hsa:27092 hsa:55799 hsa:59283 hsa:59284 hsa:59285 hsa:775 hsa:776 hsa:778 hsa:779 hsa:781 hsa:782 hsa:783 hsa:784 hsa:785 hsa:786 hsa:9254 hsa:93589
- ITGA2: Original kegg element: gene;51;hsa:22801 hsa:3655 hsa:3672 hsa:3673 hsa:3674 hsa:3675 hsa:3676 hsa:3678 hsa:3679 hsa:3680 hsa:3685 hsa:8515 hsa:8516
- DSP: Original kegg element: gene;44;hsa:1832
- ITGA1: Original kegg element: gene;51;hsa:22801 hsa:3655 hsa:3672 hsa:3673 hsa:3674 hsa:3675 hsa:3676 hsa:3678 hsa:3679 hsa:3680 hsa:3685 hsa:8515 hsa:8516
- DSP: Original kegg element: gene;43;hsa:1832
- ITGB7: Original kegg element: gene;52;hsa:3688 hsa:3690 hsa:3691 hsa:3693 hsa:3694 hsa:3695 hsa:3696
- ITGAV: Original kegg element: gene;51;hsa:22801 hsa:3655 hsa:3672 hsa:3673 hsa:3674 hsa:3675 hsa:3676 hsa:3678 hsa:3679 hsa:3680 hsa:3685 hsa:8515 hsa:8516
- ITGB5: Original kegg element: gene;52;hsa:3688 hsa:3690 hsa:3691 hsa:3693 hsa:3694 hsa:3695 hsa:3696
- ITGB3: Original kegg element: gene;52;hsa:3688 hsa:3690 hsa:3691 hsa:3693 hsa:3694 hsa:3695 hsa:3696
- ACTG1: Original kegg element: gene;53;hsa:60 hsa:71
- SLC8A1: Original kegg element: gene;6;hsa:6546
- SGCB: Original kegg element: gene;9;hsa:6443
- ITGA7: Original kegg element: gene;51;hsa:22801 hsa:3655 hsa:3672 hsa:3673 hsa:3674 hsa:3675 hsa:3676 hsa:3678 hsa:3679 hsa:3680 hsa:3685 hsa:8515 hsa:8516
- SGCD: Original kegg element: gene;1;hsa:6444
- CTNNB1: Original kegg element: gene;64;hsa:1499
- CACNG8: Original kegg element: gene;3;hsa:10368 hsa:10369 hsa:27091 hsa:27092 hsa:55799 hsa:59283 hsa:59284 hsa:59285 hsa:775 hsa:776 hsa:778 hsa:779 hsa:781 hsa:782 hsa:783 hsa:784 hsa:785 hsa:786 hsa:9254 hsa:93589
- ITGB4: Original kegg element: gene;52;hsa:3688 hsa:3690 hsa:3691 hsa:3693 hsa:3694 hsa:3695 hsa:3696
- ITGA2B: Original kegg element: gene;51;hsa:22801 hsa:3655 hsa:3672 hsa:3673 hsa:3674 hsa:3675 hsa:3676 hsa:3678 hsa:3679 hsa:3680 hsa:3685 hsa:8515 hsa:8516
- DSC2: Original kegg element: gene;24;hsa:1824
- CTNNA3: Original kegg element: gene;61;hsa:1495 hsa:1496 hsa:29119
- CACNG4: Original kegg element: gene;3;hsa:10368 hsa:10369 hsa:27091 hsa:27092 hsa:55799 hsa:59283 hsa:59284 hsa:59285 hsa:775 hsa:776 hsa:778 hsa:779 hsa:781 hsa:782 hsa:783 hsa:784 hsa:785 hsa:786 hsa:9254 hsa:93589
- DSG2: Original kegg element: gene;28;hsa:1829
- ACTG1: Original kegg element: gene;65;hsa:60 hsa:71
- PKP2: Original kegg element: gene;42;hsa:5318
- PKP2: Original kegg element: gene;39;hsa:5318
- DSG2: Original kegg element: gene;29;hsa:1829
- CACNB4: Original kegg element: gene;3;hsa:10368 hsa:10369 hsa:27091 hsa:27092 hsa:55799 hsa:59283 hsa:59284 hsa:59285 hsa:775 hsa:776 hsa:778 hsa:779 hsa:781 hsa:782 hsa:783 hsa:784 hsa:785 hsa:786 hsa:9254 hsa:93589
- ITGA11: Original kegg element: gene;51;hsa:22801 hsa:3655 hsa:3672 hsa:3673 hsa:3674 hsa:3675 hsa:3676 hsa:3678 hsa:3679 hsa:3680 hsa:3685 hsa:8515 hsa:8516
- ACTN1: Original kegg element: gene;59;hsa:81 hsa:87 hsa:88 hsa:89
- DSG2: Original kegg element: gene;25;hsa:1829
- CDH2: Original kegg element: gene;55;hsa:1000
- CACNB1: Original kegg element: gene;3;hsa:10368 hsa:10369 hsa:27091 hsa:27092 hsa:55799 hsa:59283 hsa:59284 hsa:59285 hsa:775 hsa:776 hsa:778 hsa:779 hsa:781 hsa:782 hsa:783 hsa:784 hsa:785 hsa:786 hsa:9254 hsa:93589
- CACNG7: Original kegg element: gene;3;hsa:10368 hsa:10369 hsa:27091 hsa:27092 hsa:55799 hsa:59283 hsa:59284 hsa:59285 hsa:775 hsa:776 hsa:778 hsa:779 hsa:781 hsa:782 hsa:783 hsa:784 hsa:785 hsa:786 hsa:9254 hsa:93589
- JUP: Original kegg element: gene;36;hsa:3728
- ACTN4: Original kegg element: gene;59;hsa:81 hsa:87 hsa:88 hsa:89
- ITGA8: Original kegg element: gene;51;hsa:22801 hsa:3655 hsa:3672 hsa:3673 hsa:3674 hsa:3675 hsa:3676 hsa:3678 hsa:3679 hsa:3680 hsa:3685 hsa:8515 hsa:8516
- DSC2: Original kegg element: gene;23;hsa:1824
- RYR2: Original kegg element: gene;4;hsa:6262
- JUP: Original kegg element: gene;60;hsa:3728
- LMNA: Original kegg element: gene;16;hsa:4000
- CTNNA1: Original kegg element: gene;61;hsa:1495 hsa:1496 hsa:29119
- TCF7L2: Original kegg element: gene;63;hsa:51176 hsa:6932 hsa:6934 hsa:83439
- DSG2: Original kegg element: gene;26;hsa:1829
- SGCG: Original kegg element: gene;8;hsa:6445
- PKP2: Original kegg element: gene;34;hsa:5318
- CTNNA1: Original kegg element: gene;58;hsa:1495 hsa:1496 hsa:29119
- DAG1: Original kegg element: gene;12;hsa:1605
- ACTB: Original kegg element: gene;65;hsa:60 hsa:71
- [ECM-receptor interaction]: Original kegg element: map;14;path:hsa04512
- [Cardiac muscle contraction]: Original kegg element: map;7;path:hsa04260
- CACNA2D1: Original kegg element: gene;3;hsa:10368 hsa:10369 hsa:27091 hsa:27092 hsa:55799 hsa:59283 hsa:59284 hsa:59285 hsa:775 hsa:776 hsa:778 hsa:779 hsa:781 hsa:782 hsa:783 hsa:784 hsa:785 hsa:786 hsa:9254 hsa:93589
- DSC2: Original kegg element: gene;27;hsa:1824
- CTNNA2: Original kegg element: gene;58;hsa:1495 hsa:1496 hsa:29119
- PKP2: Original kegg element: gene;32;hsa:5318
- CACNA1D: Original kegg element: gene;3;hsa:10368 hsa:10369 hsa:27091 hsa:27092 hsa:55799 hsa:59283 hsa:59284 hsa:59285 hsa:775 hsa:776 hsa:778 hsa:779 hsa:781 hsa:782 hsa:783 hsa:784 hsa:785 hsa:786 hsa:9254 hsa:93589
- TCF7: Original kegg element: gene;63;hsa:51176 hsa:6932 hsa:6934 hsa:83439
- ITGA5: Original kegg element: gene;51;hsa:22801 hsa:3655 hsa:3672 hsa:3673 hsa:3674 hsa:3675 hsa:3676 hsa:3678 hsa:3679 hsa:3680 hsa:3685 hsa:8515 hsa:8516
- CACNG3: Original kegg element: gene;3;hsa:10368 hsa:10369 hsa:27091 hsa:27092 hsa:55799 hsa:59283 hsa:59284 hsa:59285 hsa:775 hsa:776 hsa:778 hsa:779 hsa:781 hsa:782 hsa:783 hsa:784 hsa:785 hsa:786 hsa:9254 hsa:93589
- CACNG5: Original kegg element: gene;3;hsa:10368 hsa:10369 hsa:27091 hsa:27092 hsa:55799 hsa:59283 hsa:59284 hsa:59285 hsa:775 hsa:776 hsa:778 hsa:779 hsa:781 hsa:782 hsa:783 hsa:784 hsa:785 hsa:786 hsa:9254 hsa:93589
- DAG1: Original kegg element: gene;11;hsa:1605
- ITGA4: Original kegg element: gene;51;hsa:22801 hsa:3655 hsa:3672 hsa:3673 hsa:3674 hsa:3675 hsa:3676 hsa:3678 hsa:3679 hsa:3680 hsa:3685 hsa:8515 hsa:8516
- EMD: Original kegg element: gene;15;hsa:2010
- CDH2: Original kegg element: gene;56;hsa:1000
- CTNNA2: Original kegg element: gene;61;hsa:1495 hsa:1496 hsa:29119
- CACNG1: Original kegg element: gene;3;hsa:10368 hsa:10369 hsa:27091 hsa:27092 hsa:55799 hsa:59283 hsa:59284 hsa:59285 hsa:775 hsa:776 hsa:778 hsa:779 hsa:781 hsa:782 hsa:783 hsa:784 hsa:785 hsa:786 hsa:9254 hsa:93589
- CACNA1F: Original kegg element: gene;3;hsa:10368 hsa:10369 hsa:27091 hsa:27092 hsa:55799 hsa:59283 hsa:59284 hsa:59285 hsa:775 hsa:776 hsa:778 hsa:779 hsa:781 hsa:782 hsa:783 hsa:784 hsa:785 hsa:786 hsa:9254 hsa:93589
- PKP2: Original kegg element: gene;37;hsa:5318
- JUP: Original kegg element: gene;41;hsa:3728
- CACNA2D3: Original kegg element: gene;3;hsa:10368 hsa:10369 hsa:27091 hsa:27092 hsa:55799 hsa:59283 hsa:59284 hsa:59285 hsa:775 hsa:776 hsa:778 hsa:779 hsa:781 hsa:782 hsa:783 hsa:784 hsa:785 hsa:786 hsa:9254 hsa:93589
- CACNA1S: Original kegg element: gene;3;hsa:10368 hsa:10369 hsa:27091 hsa:27092 hsa:55799 hsa:59283 hsa:59284 hsa:59285 hsa:775 hsa:776 hsa:778 hsa:779 hsa:781 hsa:782 hsa:783 hsa:784 hsa:785 hsa:786 hsa:9254 hsa:93589
- JUP: Original kegg element: gene;57;hsa:3728
- DSC2: Original kegg element: gene;30;hsa:1824
- CACNA2D4: Original kegg element: gene;3;hsa:10368 hsa:10369 hsa:27091 hsa:27092 hsa:55799 hsa:59283 hsa:59284 hsa:59285 hsa:775 hsa:776 hsa:778 hsa:779 hsa:781 hsa:782 hsa:783 hsa:784 hsa:785 hsa:786 hsa:9254 hsa:93589
- ACTN3: Original kegg element: gene;59;hsa:81 hsa:87 hsa:88 hsa:89
- [Wnt signaling pathway]: Original kegg element: map;50;path:hsa04310
- ITGB1: Original kegg element: gene;52;hsa:3688 hsa:3690 hsa:3691 hsa:3693 hsa:3694 hsa:3695 hsa:3696
- CACNG2: Original kegg element: gene;3;hsa:10368 hsa:10369 hsa:27091 hsa:27092 hsa:55799 hsa:59283 hsa:59284 hsa:59285 hsa:775 hsa:776 hsa:778 hsa:779 hsa:781 hsa:782 hsa:783 hsa:784 hsa:785 hsa:786 hsa:9254 hsa:93589
- DES: Original kegg element: gene;62;hsa:1674
- LAMA2: Original kegg element: gene;13;hsa:3908
- ITGA10: Original kegg element: gene;51;hsa:22801 hsa:3655 hsa:3672 hsa:3673 hsa:3674 hsa:3675 hsa:3676 hsa:3678 hsa:3679 hsa:3680 hsa:3685 hsa:8515 hsa:8516
- CACNA2D2: Original kegg element: gene;3;hsa:10368 hsa:10369 hsa:27091 hsa:27092 hsa:55799 hsa:59283 hsa:59284 hsa:59285 hsa:775 hsa:776 hsa:778 hsa:779 hsa:781 hsa:782 hsa:783 hsa:784 hsa:785 hsa:786 hsa:9254 hsa:93589
- [Gap junction]: Original kegg element: map;49;path:hsa04540
- SGCA: Original kegg element: gene;10;hsa:6442
- JUP: Original kegg element: gene;38;hsa:3728
- CACNB3: Original kegg element: gene;3;hsa:10368 hsa:10369 hsa:27091 hsa:27092 hsa:55799 hsa:59283 hsa:59284 hsa:59285 hsa:775 hsa:776 hsa:778 hsa:779 hsa:781 hsa:782 hsa:783 hsa:784 hsa:785 hsa:786 hsa:9254 hsa:93589
- GJA1: Original kegg element: gene;68;hsa:2697
- GJA1: Original kegg element: gene;67;hsa:2697
- GJA1: Original kegg element: gene;66;hsa:2697
- GJA1: Original kegg element: gene;69;hsa:2697
- DSP: Original kegg element: gene;48;hsa:1832
- DSP: Original kegg element: gene;47;hsa:1832
- DSP: Original kegg element: gene;46;hsa:1832
- DMD: Original kegg element: gene;17;hsa:1756
- DES: Original kegg element: gene;54;hsa:1674
References:
- https://www.genome.jp/dbget-bin/www_bget?map05412. KEGG Pathway map05412